Trim3 (MGI:MGI:1860040)
GO-CAM causal activity model. Organism: Mus musculus.

Annotated activities:
- Trim3 has protein binding; input Trim3 [PMID 11331580]
- Trim3 has ubiquitin protein ligase activity [PMID 24393003]
Other statements:
- Trim3 (located in cytoplasm) [PMID 11331580]